MNXR204101: reaction in the MetaNetX namespace

Reaction: R total + sphinganine = dihydroceramide + H2O
Not balanced or not checked.
Compounds:
- R total (MNXM1563866; vmhM:Rtotal), CO2*, charge -1, SMILES [*]C(=O)[O-]
- sphinganine (MNXM733692; chebi:57817), C18H40NO2, charge 1, SMILES CCCCCCCCCCCCCCC[C@@H](O)[C@@H]([NH3+])CO
- dihydroceramide (MNXM1563953; vmhM:dhcrm_hs), C19H38NO3*, charge 0, SMILES [*]C(=O)N[C@@H](CO)[C@H](O)CCCCCCCCCCCCCCC
- H2O (WATER; mnx:WATER), H2O, charge 0, SMILES [H]O[H]

The same reaction in each source database:
- VMH ACER12r: Water + dihydroceramide => sphinganine(1+) + R total
- VMH ACER22g: Water + dihydroceramide => R total + sphinganine(1+)
